Transient receptor potential cation channel subfamily M member 4 (gene TRPM4, UniProt Q8TD43, HMDBP08082, locus 19q13.33); also called Calcium-activated non-selective cation channel 1, LTrpC-4, LTrpC4, Long transient receptor potential channel 4, Melastatin-4, hTRPM4

Organism: Homo sapiens
Location: Cell membrane; Multi-pass membrane protein
General function: Involved in ion channel activity
Specific function: Calcium-activated non selective (CAN) cation channel that mediates membrane depolarization. While it is activated by increase in intracellular Ca(2+), it is impermeable to it. Mediates transport of monovalent cations (Na(+) > K(+) > Cs(+) > Li(+)), leading to depolarize the membrane. It thereby plays a central role in cadiomyocytes, neurons from entorhinal cortex, dorsal root and vomeronasal neurons, endocrine pancreas cells, kidney epithelial cells, cochlea hair cells etc. Participates in T-cell activation by modulating Ca(2+) oscillations after T lymphocyte activation, which is required for NFAT-dependent IL2 production. Involved in myogenic constriction of cerebral arteries. Controls insulin secretion in pancreatic beta-cells. May also be involved in pacemaking or could cause irregular electrical activity under conditions of Ca(2+) overload
Domains: Ion_trans (PF00520)

Associated metabolites:
Calcium

Gene Ontology:
Component: cell part; membrane
Function: transporter activity; transmembrane transporter activity; substrate-specific transmembrane transporter activity; ion transmembrane transporter activity; ion channel activity
Process: establishment of localization; transport; ion transport; transmembrane transport

References:
PMID 14702039, PMID 15489334, PMID 11535825, PMID 12015988, PMID 12842017, PMID 12799367, PMID 15472118, PMID 15121803, PMID 15331675, PMID 14758478, PMID 15550671, PMID 15590641, PMID 15845551, PMID 16186107, PMID 16806463, PMID 16424899, PMID 16777713, PMID 16407466